EC 3.2.1.45: glucosylceramidase (BRENDA) (part 1 of 7)
Reaction: a D-glucosyl-N-acylsphingosine + H2O = D-glucose + a ceramide
Class: Hydrolases > Glycosylases > Glycosidases, i.e. enzymes that hydrolyse O- and S-glycosyl compounds
Synonyms: Gcase, glucosylsphingosine beta-D-glucosidase, glcCer-beta-glucosidase, cerebroside beta-glucosidase, acid beta-glucosidase, glucose cerebrosidase, glucosylceramide beta-glucosidase, glucocerebroside beta-glucosidase, beta-glucocerebrosidase, glucocerebrosidase, ceramide glucosidase, beta-glucosylceramidase, glucosylcerebrosidase, ceramidase, glucosyl-, glucosylsphingosine beta-glucosidase, beta-D-glucocerebrosidase, psychosine hydrolase, glucosphingosine glucosylhydrolase, bile acid beta-glucosidase, beta-glucosidase, GCR, GCD, Alglucerase, D-glucosyl-N-acylsphingosine glucohydrolase, Imiglucerase, glycosylceramidase, acid beta-glucocerebrosidase, N-acylsphingosyl-1-O-beta-D-glucoside:glucohydrolase, acid beta-glycosidase, GlcCerase, Cerezyme, glycosylceramide-beta-glucosidase, Glc-Cerase, acid-beta-glucosidase, GBA2, beta-glucosidase 2, NLGase, non-lysosomal glucosylceramidase, neutral beta-glycosylceramidase, KLrP, Klotho-related protein, beta-glycosylceramidase, microsomal bile acid beta-glucosidase, GBA, GDA, Ceredase, gene-activated human GlcCerase, velaglucerase alfa, acid-beta-glucocerebrosidase, beta-GC, ABG, taliglucerase alfa, neutral glucosylceramidase, GBA1, acid glucosylceramidase, Vpriv, acid beta-D-glucosidase, glucosylceramidase, non-lysosomal beta-glucosylceramidase, beta-glucosylceramidase 2, lysosomal glucosylceramidase, acid beta-glucosylceramidase, nonlysosomal glucosylceramidase, nonlysosomal beta-glucosidase
KEGG pathways: Sphingolipid metabolism

Basu, A.; Glew, R.H. Characterization of the phospholipid requirement of a rat liver beta-glucosidase (1984), Biochem. J., 224, 515-524.
Organisms: Rattus norvegicus
Natural substrates and products: glucocerebroside + H2O -> glucose + ceramide
Substrates and products: 4-methylumbelliferyl-beta-D-glucopyranoside + H2O -> methylumbelliferone + glucose
Activators (+): heat-stable factor; phosphatidylglycerol (acidic phospholipids, fatty acid composition important, higher activation in combination with heat-stable factor); phosphatidylserine
Inhibitors (-): glucosylsphingosine; N-hexyl-D-glucosylsphingosine
KM: 2.7 mM for 4-methylumbelliferyl-beta-D-glucopyranoside (in presence of phosphatidylserine and heat-stable factor); 24 mM for 4-methylumbelliferyl-beta-D-glucopyranoside
Localisation: lysosome; membrane (bound)
Source tissue: liver
pH optimum: 4.5-5
pH range: 4-6
Temperature optimum: 37 °C (assay at)
Thermal stability: 60 °C (for 0-30 min, maximum protection with heat-stable factor)
Purification: partially

Imai, K. Characterization of beta-glucosidase as a peripheral enzyme of lysosomal membranes from mouse liver and purification (1985), J. Biochem., 98, 1405-1416.
Organisms: Mus musculus
Natural substrates and products: glucocerebroside + H2O -> glucose + ceramide
Substrates and products: 4-methylumbelliferyl-beta-D-glucopyranoside + H2O -> methylumbelliferone + glucose
Activators (+): heat-stable factor; phosphatidylserine; Triton X-100
KM: 0.636 mM for 4-methylumbelliferyl-beta-D-glucopyranoside
Localisation: lysosome; membrane (bound); membrane (bound to acidic lipids in membranes)
Source tissue: liver
Post-translational modification: glycoprotein
Subunits: dimer (2 * 57000, SDS-PAGE)
Molecular weight: 57000 Da (2 * 57000, SDS-PAGE)

Dale, G.L.; Beutler, E. Enzyme replacement therapy in Gaucher s disease: a rapid, high-yield method for purification of glucocerebrosidase (1976), Proc. Natl. Acad. Sci. USA, 73, 4672-4674.
Organisms: Homo sapiens
Natural substrates and products: glucocerebroside + H2O -> glucose + ceramide
Substrates and products: 4-methylumbelliferyl-beta-D-glucopyranoside + H2O -> methylumbelliferone + glucose
Specific activity: 2.5 µmol/min/mg
Source tissue: placenta
Application: medicine (Gaucher disease, sphingolipoidose)

Schliemann, W.; Schliemann, B. beta-D-Glucosidasen (EC 3.2.1.21) und glucosylceramidasen (EC 3.2.1.45) des Menschen (1982), Pharmazie, 4, 243-250.
Organisms: Bos taurus, Homo sapiens, Mus musculus, Rattus norvegicus, Sus scrofa
Inhibitors (-): (1R,2R,3S,4S,5R,6S)-7-oxabicyclo[4.1.0]heptane-2,3,4,5-tetrol [Bos taurus, Homo sapiens, Rattus norvegicus]
Source tissue: brain [Mus musculus, Homo sapiens, Rattus norvegicus, Bos taurus]; intestine [Homo sapiens, Bos taurus]; liver [Mus musculus, Homo sapiens, Rattus norvegicus]; monocyte [Homo sapiens]; placenta [Homo sapiens]; spleen [Mus musculus, Homo sapiens, Rattus norvegicus, Bos taurus]; stomach [Homo sapiens]
Application: medicine (Gaucher disease, sphingolipoidose) [Homo sapiens]

Strasberg, P.M.; Lowden, J.A.; Mahuran, D. Purification of glucosylceramidase by affinity chromatography (1982), Can. J. Biochem., 60, 1025-1031.
Organisms: Homo sapiens
Natural substrates and products: glucocerebroside + H2O -> glucose + ceramide
Substrates and products: 4-methylumbelliferyl-beta-D-glucopyranoside + H2O -> methylumbelliferone + glucose
Activators (+): phosphatidylglycerol (required); sodium taurocholate (required)
Source tissue: placenta
Molecular weight: 75000 Da (gel filtration, SDS-PAGE)
pH optimum: 5.6

Daniels, L.B.; Glew, R.H. beta-D-Glucosidases in tissue (1984), Methods Enzym. Anal. , 3rd Ed. (Bergmeyer, H. U. , ed. ), 4, 217-226.
Organisms: Bos taurus, Mus musculus, Rattus norvegicus, Sus scrofa, Homo sapiens
Protein: methods of enzyme determination [Bos taurus, Mus musculus, Rattus norvegicus, Sus scrofa]; overview; methods of enzyme determination [Homo sapiens]
Natural substrates and products: glucocerebroside + H2O -> glucose + ceramide [Mus musculus, Homo sapiens, Rattus norvegicus, Sus scrofa, Bos taurus]
Substrates and products: 4-methylumbelliferyl-beta-D-glucopyranoside + H2O -> methylumbelliferone + glucose [Mus musculus, Homo sapiens, Rattus norvegicus, Sus scrofa, Bos taurus]
Activators (+): glycoprotein (heat-stable) [Homo sapiens]; heat-stable factor [Mus musculus, Homo sapiens, Rattus norvegicus]; sodium taurocholate [Mus musculus, Homo sapiens, Bos taurus]; sodium taurodeoxycholate [Homo sapiens]
Inhibitors (-): (1R,2R,3S,4S,5R,6S)-7-oxabicyclo[4.1.0]heptane-2,3,4,5-tetrol [Bos taurus, Homo sapiens, Rattus norvegicus]
KM: 1.5 mM for 4-methylumbelliferyl-beta-D-glucopyranoside [Homo sapiens]
Localisation: lysosome [Mus musculus, Homo sapiens, Rattus norvegicus]
Source tissue: fibroblast (skin fibroblasts in culture) [Homo sapiens]; monocyte [Homo sapiens]
pH optimum: 4.8-5.8 [Homo sapiens, Bos taurus]
Temperature optimum: 37 °C (assay at) [Mus musculus, Homo sapiens, Rattus norvegicus, Sus scrofa, Bos taurus]
Stability: freezing destroys activity [Mus musculus, Homo sapiens, Rattus norvegicus, Sus scrofa, Bos taurus]
Storage: -43°C, 50% ethylene glycerol, several weeks, no loss of activity [Homo sapiens]

Ginns, E.I.; Choudary, P.V.; Martin, B.M.; Winfield, S.; Stubblefield, B.; Mayor, J.; Merkle-Lehman, D.; Murray, G.J.; Bowers, L.A.; Barranger, J.A. Isolation of cDNA clones for human beta-glucocerebrosidase using the lambda gt11 expression system (1984), Biochem. Biophys. Res. Commun., 123, 574-580.
Organisms: Homo sapiens

Legler, G.; Liedtke, H. Glucosylceramidase from calf spleen. Characterization of its active site with 4-n-alkylumbelliferyl beta-glucosides and N-alkyl derivatives of 1-deoxynojirimycin (1985), Biol. Chem. Hoppe-Seyler, 366, 1113-1122.
Organisms: Bos taurus
Natural substrates and products: glucocerebroside + H2O -> glucose + ceramide
Substrates and products: 4-methylumbelliferyl-beta-D-glucopyranoside + H2O -> methylumbelliferone + glucose; 4-undecylumbelliferyl beta-D-glucopyranoside + H2O -> 4-undecylumbelliferone + D-glucose; heptylumbelliferyl-beta-D-glucopyranoside + H2O -> heptylumbelliferone + glucose; nonylumbelliferyl-beta-D-glucopyranoside + H2O -> nonylumbelliferone + glucose; undecylumbelliferyl-beta-D-glucopyranoside + H2O -> undecylumbelliferone + glucose
Inhibitors (-): 1-deoxynojirimycin; N-butyl-1-deoxynojirimycin; N-decyl-1-deoxynojirimycin; N-dodecyl-1-deoxynojirimycin; N-hexyl-1-deoxynojirimycin; N-methyl-1-deoxynojirimycin; N-propyl-1-deoxynojirimycin
KM: 0.026 mM for 4-nonylumbelliferyl-beta-D-glucopyranoside (in presence of taurocholate); 0.038 mM for 4-undecylumbelliferyl beta-D-glucopyranoside (in presence of taurocholate); 0.045 mM for 4-nonylumbelliferyl-beta-D-glucopyranoside; 3.6 mM for 4-methylumbelliferyl-beta-D-glucopyranoside
Source tissue: spleen
Temperature optimum: 25 °C (assay at)

Aerts, J.M.F.G.; Donker-Koopman, W.E.; Murray, G.J.; Barranger, J.A.; Tager, J.M.; Schram, A.W. A procedure for the rapid purification in high yield of human glucocerebrosidase using immunoaffinity chromatography with monoclonal antibodies (1986), Anal. Biochem., 154, 655-663.
Organisms: Homo sapiens
Natural substrates and products: glucocerebroside + H2O -> glucose + ceramide
Substrates and products: 4-methylumbelliferyl-beta-D-glucopyranoside + H2O -> methylumbelliferone + glucose
Source tissue: brain; liver; placenta; spleen
Molecular weight: 67000 Da (SDS-PAGE)
Storage: 0°C, 90% ethylene glycol, several weeks, no loss of activity
Purification: immunoaffinity chromatography

Choy, F.Y.M. Purification of human placental glucocerebrosidase using a two-step high-performance hydrophobic and gel permeation column chromatography method (1986), Anal. Biochem., 156, 515-520.
Organisms: Homo sapiens
Source tissue: placenta
Molecular weight: 68000 Da (gel filtration, SDS-PAGE)

Osiecki-Newman, K.; Fabbro, D.; Legler, G.; Desnick, R.J.; Grabowski, G.A. Human acid beta-glucosidase: use of inhibitors, alternative substrates and amphiphiles to investigate the properties of the normal and Gaucher disease active sites (1987), Biochim. Biophys. Acta, 915, 87-100.
Organisms: Homo sapiens
Protein: normal and Gaucher disease enzyme
Natural substrates and products: glucocerebroside + H2O -> glucose + ceramide
Substrates and products: 12(N-methyl-N-(7-nitrobenz-2-oxa-1,3-diazol-4-yl))aminododecanoyl-2-N-sphingosyl 1-O-beta-D-glucoside + H2O -> D-glucose + 12(N-methyl-N-(7-nitrobenz-2-oxa-1,3-diazol-4-yl))aminododecanoyl-2-N-sphingosine; 6(N-methyl-N-(7-nitrobenz-2-oxa-1,3-diazol-4-yl))aminohexyl-2-N-sphingosyl 1-O-beta-D-glucoside + H2O -> D-glucose + 6(N-methyl-N-(7-nitrobenz-2-oxa-1,3-diazol-4-yl))aminohexyl-2-N-sphingosine (NBD-glucocerebroside); D-glucosyl-N-butylsphingosine + H2O -> D-glucose + N-butylsphingosine; D-glucosyl-N-ethylsphingosine + H2O -> D-glucose + N-ethylsphingosine; D-glucosyl-N-methylsphingosine + H2O -> D-glucose + N-methylsphingosine; D-glucosyl-N-octylsphingosine + H2O -> D-glucose + N-octylsphingosine; D-glucosyl-N-propylsphingosine + H2O -> D-glucose + N-propylsphingosine; N-stearoylglucosyl ceramide + H2O -> D-glucose + stearoylceramide; palmitylglucosyl ceramide + H2O -> D-glucose + palmitylceramide; stearylglucosyl ceramide + H2O -> D-glucose + stearylceramide
Inhibitors (-): 1-deoxynojirimycin; alkyl amines; Alkyl beta-glucosides; N-butyl-1-deoxynojirimycin; N-decyl-1-deoxynojirimycin; N-dodecyl-1-deoxynojirimycin; N-methyl-1-deoxynojirimycin
KM: 0.014 mM for D-glucosyl-N-methylsphingosine; 0.02 mM for D-glucosyl-N-propylsphingosine; 0.028 mM for stearylglucosyl ceramide; 0.03 mM for 6(N-methyl-N-(7-nitrobenz-2-oxa-1,3-diazol-4-yl))aminohexanoyl-2-N-sphingosyl 1-O-beta-D-glucoside; 0.032 mM for D-glucosyl-N-ethylsphingosine; 0.033 mM for D-glucosyl-N-octylsphingosine; 0.034 mM for palmitylglucosyl ceramide; 0.042 mM for D-glucosyl-N-butylsphingosine; 0.05 mM for 12(N-methyl-N-(7-nitrobenz-2-oxa-1,3-diazol-4-yl))aminohexyl-2-N-sphingosyl 1-O-beta-D-glucoside
Source tissue: placenta; spleen

Schram, A.W.; Aerts, J.M.F.G.; van Weely, S.; Barranger, J.A.; Tager, J.M. Glucocerebrosidase, a membrane-associated lysosomal enzyme deficient in Gaucher disease (1987), Methodol. Surv. Biochem. Anal., 17, 113-126.
Organisms: Homo sapiens
Natural substrates and products: glucocerebroside + H2O -> glucose + ceramide
Substrates and products: 4-methylumbelliferyl-beta-D-glucopyranoside + H2O -> methylumbelliferone + glucose
Inhibitors (-): (1R,2R,3S,4S,5R,6S)-7-oxabicyclo[4.1.0]heptane-2,3,4,5-tetrol
Localisation: lysosome; membrane
Source tissue: spleen; urine
Post-translational modification: glycoprotein (contains mannose residues)
Molecular weight: 59000 Da (gel filtration, SDS-PAGE)

Maret, A.; Salvayre, R.; Potier, M.; Legler, G.; Beauregard, G.; Douste-Blazy, L. Comparison of human membrane-bound beta-glucosidases: lysosomal glucosylceramide-beta-glucosidase and non-specific beta-glucosidase (1988), NATO ASI Ser. A, Life Sci., 150, 57-61.
Organisms: Homo sapiens
Inhibitors (-): (1R,2R,3S,4S,5R,6S)-7-oxabicyclo[4.1.0]heptane-2,3,4,5-tetrol; 1-deoxynojirimycin; 6-bromo-conduritol-beta-epoxide
Localisation: lysosome
Source tissue: spleen
Subunits: monomer (1 * 67000, subunit coupling in Gaucher disease enzyme)
Molecular weight: 67000 Da (radiation inactivation, normal enzyme); 125000 Da (radiation inactivation, Gaucher disease enzyme)
pH stability: 4 (30 min, 10% loss of activity)
Thermal stability: 42 °C (60 min, 10% loss of activity); 50 °C (60 min, 60% loss of activity)

Choy, F.Y.M. Purification of lysosomal membrane-bound glucocerebrosidase from human cultured fibroblasts using high-performance liquid chromatography (1989), Anal. Biochem., 179, 312-318.
Organisms: Homo sapiens
Inhibitors (-): (1R,2R,3S,4S,5R,6S)-7-oxabicyclo[4.1.0]heptane-2,3,4,5-tetrol
Localisation: lysosome; membrane (bound)
Source tissue: fibroblast (skin fibroblasts in culture)

Shafit-Zagardo, B.; Turner, B.M. Human beta-glucosidase: inhibition by sulphates and purification by affinity chromatography on Dextran-sulphate-Sepharose (1981), Biochim. Biophys. Acta, 659, 7-14.
Organisms: Homo sapiens
Natural substrates and products: glucocerebroside + H2O -> glucose + ceramide
Substrates and products: 4-methylumbelliferyl-beta-D-glucopyranoside + H2O -> methylumbelliferone + glucose; N-stearoyl-dihydroglucocerebroside + H2O -> D-glucose + N-stearoyl-dihydrocerebroside
Activators (+): phosphatidylglycerol
Inhibitors (-): chondroitin sulfate; Dextran sulfate; SO42-
Specific activity: 3.57 µmol/min/mg
Source tissue: placenta
Stability: phospholipid, preincubation stabilizes
Storage: -20°C, 25% glycerol, several months, no loss of activity

Brady, R.O.; Kanfer, J.; Shapiro, D. The metabolism of glucocerebrosides (1965), J. Biol. Chem., 240, 39-43.
Organisms: Homo sapiens, Rattus norvegicus
Natural substrates and products: glucocerebroside + H2O -> glucose + ceramide [Homo sapiens, Rattus norvegicus]
Substrates and products: 3-O-benzoyl-N-stearylglucosphingosine + H2O -> D-glucose + 3-O-benzoyl-N-stearylsphingosine (not: galactocerebroside) [Homo sapiens, Rattus norvegicus]
Inhibitors (-): p-hydroxymercuribenzoate (weak) [Homo sapiens]
Source tissue: spleen [Homo sapiens, Rattus norvegicus]
pH optimum: 6 [Homo sapiens]
pH range: 5-8 (pH 5.0: about 70% of maximum activity, pH 8.0: about 30% of maximum activity) [Homo sapiens]
Stability: dialysis, stable to [Rattus norvegicus]

Pentchev, P.G.; Brady, R.O.; Hibbert, S.R.; Gal, A.E.; Shapiro, D. Isolation and characterization of glucocerebrosidase from human placental tissue (1973), J. Biol. Chem., 248, 5256-5261.
Organisms: Homo sapiens
Natural substrates and products: glucocerebroside + H2O -> glucose + ceramide
Substrates and products: 4-methylumbelliferyl-beta-D-glucopyranoside + H2O -> methylumbelliferone + glucose; 4-nitrophenyl beta-D-glucopyranoside + H2O -> 4-nitrophenol + D-glucopyranose
Activators (+): heat-stable factor
KM: 0.65 mM for beta-D-glucocerebroside
Specific activity: 16.6 µmol/min/mg
Source tissue: placenta
Subunits: tetramer (4 * 60000, SDS-PAGE)
Molecular weight: 60000 Da (gel filtration, SDS-PAGE)
pH optimum: 5 (addition of heat-stable factor shifts pH-optimum for hydrolysis of methylumbelliferyl-beta-D-glucose from 6.5 to 5.0); 6-6.6
Stability: dithiothreitol stabilizes in later stages of chromatographic separation; glycerol stabilizes in later stages of chromatographic separation

Braidman, I.P.; Gregoriadis, G. Rapid partial purification of placental glucocerebroside beta-glucosidase and its entrapment in liposomes (1977), Biochem. J., 164, 439-445.
Organisms: Homo sapiens
Natural substrates and products: glucocerebroside + H2O -> glucose + ceramide
Substrates and products: 4-methylumbelliferyl-beta-D-glucopyranoside + H2O -> methylumbelliferone + glucose
Source tissue: placenta
Subunits: dimer (2 * 70000, SDS-PAGE)
Molecular weight: 70000 Da (gel filtration, SDS-PAGE)
pH optimum: 4.5-5
pH range: 3.5-6 (pH 3.5: about 40% of maximum activity, pH 6.0: about 20% of maximum activity)

Furbish, F.S.; Blair, H.E.; Shiloach, J.; Pentchev, P.G.; Brady, R.O. Glucocerebrosidase from human placenta (1978), Methods Enzymol., 50, 529-532.
Organisms: Homo sapiens
Substrates and products: glucocerebroside + H2O -> glucose + ceramide
KM: 0.08 mM for glucosylceramide
Source tissue: placenta
pH optimum: 6
pH range: 4.5-7.5

Pirruccello, S.; Barranger, J.A.; Barton, N.W.; Brady, R.O.; Ginns, E.I. Molecular weight characterization of beta-D-glucocerebrosidase in mononuclear white blood cells in Gaucher s disease (1984), Biochem. Med., 31, 73-79.
Organisms: Homo sapiens, Sus scrofa
Source tissue: kidney [Homo sapiens, Sus scrofa]; monocyte (Gaucher disease) [Homo sapiens]
Molecular weight: 56000 Da (gel filtration, SDS-PAGE) [Sus scrofa]; 63000 Da [Sus scrofa]; 63000 Da (SDS-PAGE, Gaucher disease enzyme) [Homo sapiens]

Reddy, P.U.M.; Murray, G.J.; Barranger, J.A. Purification and characterization of bovine brain glucocerebrosidase (1985), Biochem. Med., 33, 200-210.
Organisms: Bos taurus
Natural substrates and products: glucocerebroside + H2O -> glucose + ceramide
Substrates and products: 4-methylumbelliferyl-beta-D-glucopyranoside + H2O -> methylumbelliferone + glucose
Inhibitors (-): (1R,2R,3S,4S,5R,6S)-7-oxabicyclo[4.1.0]heptane-2,3,4,5-tetrol; gluconolactone (competitive inhibitor)
KM: 0.055 mM for beta-D-glucocerebroside; 3 mM for 4-methylumbelliferyl-beta-D-glucopyranoside
Source tissue: brain
Molecular weight: 56000 Da (gel filtration, SDS-PAGE); 63000 Da (SDS-PAGE); 138000 Da (gel filtration)
pH optimum: 6.2
pH range: 5-6.5
Thermal stability: 52 °C (60 min, pH 5.8, 70% loss of activity)

Murray, G.J.; Youle, R.J.; Gandy, S.E.; Zirzow, G.C.; Barranger, J.A. Purification of beta-glucocerebrosidase by preparative-scale high-performance liquid chromatography: the use of ethylene glycol-containing buffers for chromatography of hydrophobic glycoprotein enzymes (1985), Anal. Biochem., 147, 301-310.
Organisms: Homo sapiens
Natural substrates and products: glucocerebroside + H2O -> glucose + ceramide
Specific activity: 26.7 µmol/min/mg

Tager, J.M.; Aerts, J.M.F.G.; Jonsson, L.M.V.; Murray, G.J.; van Weeley, S.; Strijland, A.; Ginns, E.I.; Reuser, A.J.J.; Schram, A.W.; Barranger, J.A. Molecular forms, biosynthesis and maturation of glucocerebrosidase, a membrane-associated lysosomal enzyme deficient in Gaucher disease (1986), NATO ASI Ser. A, Life Sci., 116, 735-745.
Organisms: Homo sapiens
Protein: overview
Natural substrates and products: glucocerebroside + H2O -> glucose + ceramide
Substrates and products: 4-methylumbelliferyl-beta-D-glucopyranoside + H2O -> methylumbelliferone + glucose
Activators (+): glycoprotein (heat-stable); sodium taurocholate
Localisation: lysosome; membrane
Source tissue: brain; fibroblast (skin fibroblasts in culture); kidney; liver; placenta; spleen; urine
Post-translational modification: glycoprotein
Subunits: monomer (in tissues: monomer or aggregate, interconvertible)
Molecular weight: 52000 Da (after deglycosylation, SDS-PAGE); 59000 Da (3 forms, 66000 Da and 62500 Da, absent in Gaucher disease patients, gel filtration, SDS-PAGE); 62500 Da (3 forms, 66000 Da and 59000 Da, gel filtration, SDS-PAGE); 66000 Da (3 forms, 62500 Da and 59000 Da, gel filtration, SDS-PAGE)

Legler, G. beta-Glucocerebrosidase: mechanistic studies with covalent and non-covalent inhibitors (1988), NATO ASI Ser. A, Life Sci., 150, 63-72.
Organisms: Bos taurus, Homo sapiens, Mus musculus, Rattus norvegicus, Sus scrofa
Natural substrates and products: glucocerebroside + H2O -> glucose + ceramide [Mus musculus, Homo sapiens, Rattus norvegicus, Sus scrofa, Bos taurus]
Substrates and products: 4-methylumbelliferyl-beta-D-glucopyranoside + H2O -> methylumbelliferone + glucose [Mus musculus, Homo sapiens, Rattus norvegicus, Sus scrofa, Bos taurus]; nonylumbelliferyl-beta-D-glucopyranoside + H2O -> nonylumbelliferone + glucose [Mus musculus, Homo sapiens, Rattus norvegicus, Sus scrofa, Bos taurus]
Inhibitors (-): (1R,2R,3S,4S,5R,6S)-7-oxabicyclo[4.1.0]heptane-2,3,4,5-tetrol [Bos taurus, Homo sapiens, Rattus norvegicus]; 1-deoxynojirimycin [Bos taurus, Homo sapiens]; 6-bromo-6-deoxy-conduritol [Bos taurus, Homo sapiens, Mus musculus]; 6-bromo-conduritol-beta-epoxide [Bos taurus, Homo sapiens, Mus musculus]; glucal [Homo sapiens]; gluconolactone [Bos taurus, Homo sapiens]; glucose (at 220 mM) [Homo sapiens]; glucosylsphingosine [Homo sapiens, Rattus norvegicus]; glycosylamine [Homo sapiens]; N-hexyl-D-glucosylsphingosine [Homo sapiens, Rattus norvegicus]
KM: 0.03 mM for beta-D-glucocerebroside [Homo sapiens]; 0.17 mM for 4-nonylumbelliferyl-beta-D-glucopyranoside [Homo sapiens]; 1.9 mM for 4-methylumbelliferyl-beta-D-glucopyranoside [Homo sapiens]

Liedtke, H.; Legler, G. Spleenic glucocerebrosidase and its cytosolic activator protein: effects on substrate hydrolysis and covalent inhibition by conduritol B epoxides (1988), NATO ASI Ser. A, Life Sci., 150, 353-358.
Organisms: Bos taurus
Natural substrates and products: glucocerebroside + H2O -> glucose + ceramide
Substrates and products: nonylumbelliferyl-beta-D-glucopyranoside + H2O -> nonylumbelliferone + glucose
Activators (+): Activator protein; Dicetyl phosphate; sodium taurocholate
Inhibitors (-): (1R,2R,3S,4S,5R,6S)-7-oxabicyclo[4.1.0]heptane-2,3,4,5-tetrol; 6-bromo-6-deoxy-conduritol; 6-bromo-conduritol-beta-epoxide
Source tissue: spleen
Molecular weight: 59000 Da; 64000 Da (gel filtration, SDS-PAGE); 67000 Da
pH optimum: 4.8-5.8 (taurocholate shifts pH-optimum for hydrolysis of nonylumbelliferyl-beta-D-glucose from 5.8 to 4.9, activator protein shifts pH-optimum for hydrolysis of methylumbelliferyl-beta-D-glucose from 5.8 to 4.3)

Grace, M.E.; Graves, P.N.; Smith, F.I.; Grabowski, G.A. Analyses of catalytic activity and inhibitor binding of human acid beta-glucosidase by site-directed mutagenesis. Identification of residues critical to catalysis and evidence for causality of two Ashkenazi Jewish Gaucher disease type 1 mutations (1990), J. Biol. Chem., 265, 6827-6835.
Organisms: Homo sapiens
Protein: normal and Gaucher disease enzyme
Natural substrates and products: glucocerebroside + H2O -> glucose + ceramide
Substrates and products: 4-methylumbelliferyl-beta-D-glucopyranoside + H2O -> methylumbelliferone + glucose
Inhibitors (-): 1-deoxynojirimycin; 6-bromo-conduritol-beta-epoxide; castanospermine; glucosylsphingosine; N-decylglycosylamine; N-dodecylglycosylamine; N-hexadecylglycosylamine; N-hexyl-D-glucosylsphingosine; N-octadecylglycosylamine; N-tetradecylglycosylamine
Source tissue: fibroblast (skin fibroblasts in culture); spleen
Variants: D358E (no activity on glucosylceramide and 4-methylumbelliferyl-beta-D-glucopyranoside); N370S (Gaucher disease type I mutation); R120Q (Gaucher disease type I mutation, inactive); T43K (decreased activity on glucosylceramides)
Cloning: expression in Sf9 cells
Application: medicine (Gaucher disease, sphingolipoidose)

Choy, F.Y.; Woo, M. Purification and the effect of peptide N-glycosidase F on lysosomal membrane-bound glucocerebrosidase from human cultured fibroblasts (1991), Biochem. Cell Biol., 69, 551-556.
Organisms: Homo sapiens
Natural substrates and products: glucocerebroside + H2O -> glucose + ceramide
Substrates and products: N-palmitoyl-dihydroglucocerebroside + H2O -> D-glucose + N-palmitoyl-dihydrocerebroside
Localisation: lysosome
Source tissue: fibroblast (skin fibroblasts in culture)
Post-translational modification: glycoprotein
Molecular weight: 57000 Da (after deglycosylation, SDS-PAGE); 64000 Da (gel filtration, SDS-PAGE)
Purification: to homogeneity

Aerts, J.M.; Sa Miranda, M.C.; Brouwer-Kelder, E.M.; Van Weely, S.; Barranger, J.A.; Tager, J.M. Conditions affecting the activity of glucocerebrosidase purified from spleens of control subjects and patients with type 1 Gaucher disease (1990), Biochim. Biophys. Acta, 1041, 55-63.
Organisms: Homo sapiens
Protein: normal and Gaucher disease enzyme
Natural substrates and products: glucocerebroside + H2O -> glucose + ceramide
Substrates and products: 4-methylumbelliferyl-beta-D-glucopyranoside + H2O -> methylumbelliferone + glucose
Activators (+): phosphatidylserine; saposin-C (sphingolipid activator protein, SAP-2); sodium taurocholate
Source tissue: spleen
Storage: -20°C, pH 6, 90% ethylene glycol, 20 days, no loss of activity
Application: medicine (Gaucher disease, sphingolipoidose)

Greenberg, P.; Merrill, A.H.; Liotta, D.C.; Grabowski, G.A. Human acid beta-glucosidase: use of sphingosyl and N-alkyl-glucosylamine inhibitors to investigate the properties of the active site (1990), Biochim. Biophys. Acta, 1039, 12-20.
Organisms: Homo sapiens
Natural substrates and products: glucocerebroside + H2O -> glucose + ceramide
Substrates and products: 4-methylumbelliferyl-beta-D-glucopyranoside + H2O -> methylumbelliferone + glucose
Inhibitors (-): 4-eicosan-sphingenine; 4-hexadecyl-sphingenine; 4-octadecyl-sphingenine; 4-octadecyl-threo-sphingenine; 4-sphingenine; 4-tetradecyl-sphingenine; 4-undecyl-sphingenine; N-decyl-1-deoxynojirimycin; N-decylglycosylamine; N-dodecyl-1-deoxynojirimycin; N-dodecylglycosylamine; N-hexadecylglycosylamine; N-hexylglycosylamine; N-octadecylglycosylamine; N-octylglycosylamine; N-tetradecyl-1-deoxynojirimycin; N-tetradecylglycosylamine
Source tissue: placenta
Variants: N370S
Purification: to homogeneity

Ohashi, T.; Hong, C.M.; Weiler, S.; Tomich, J.M.; Aerts, J.M.; Tager, J.M.; Barranger, J.A. Characterization of human glucocerebrosidase from different mutant alleles (1991), J. Biol. Chem., 266, 3661-3667.
Organisms: Homo sapiens
Protein: normal and Gaucher disease enzyme
Natural substrates and products: glucocerebroside + H2O -> glucose + ceramide
Substrates and products: 4-methylumbelliferyl-beta-D-glucopyranoside + H2O -> methylumbelliferone + glucose
Activators (+): phosphatidylserine; saposin-C (sphingolipid activator protein, SAP-2)
Inhibitors (-): (1R,2R,3S,4S,5R,6S)-7-oxabicyclo[4.1.0]heptane-2,3,4,5-tetrol; glucosylsphingosine
KM: 2.7 mM for 4-methylumbelliferyl-beta-D-glucopyranoside; 4 mM for 4-methylumbelliferyl-beta-D-glucopyranoside (recombinant and mutant enzyme)
Source tissue: placenta
Variants: L444P (Gaucher disease mutation, reduced amounts of protein in cells); N370S (abnormal catalytic site); P415R (Gaucher disease mutation, reduced amounts of protein in cells); R120Q (Gaucher disease type I mutation, inactive); R463C (Gaucher disease type I mutation, less active with saposin C)
Thermal stability: 50 °C (60 min, no loss of activity)
Cloning: expression in NIH 3T3 cells
Purification: of the recombinant protein

Fabbro, D.; Grabowski, G.A. Human acid beta-glucosidase. Use of inhibitory and activating monoclonal antibodies to investigate the enzyme's catalytic mechanism and saposin A and C binding sites (1991), J. Biol. Chem., 266, 15021-15027.
Organisms: Homo sapiens
Natural substrates and products: glucocerebroside + H2O -> glucose + ceramide
Substrates and products: 4-methylumbelliferyl-beta-D-glucopyranoside + H2O -> methylumbelliferone + glucose
Activators (+): monoclonal antibody (no. 122 mimicking the effect of saposin C); saposin-A (sphingolipid activator protein, only in synergy with saposin-C); saposin-C (sphingolipid activator protein, SAP-2)
Inhibitors (-): (1R,2R,3S,4S,5R,6S)-7-oxabicyclo[4.1.0]heptane-2,3,4,5-tetrol; monoclonal antibodies (100% inhibition with F1 and F2, 60% inhibition with no. 61); N-dodecyl-1-deoxynojirimycin; N-tetradecyl-1-deoxynojirimycin; N-tetradecylglycosylamine
Source tissue: placenta

Van Weely, S.; Van Leeuwen, M.B.; Jansen, I.D.; De Bruijn, M.A.; Brouwer-Kelder, E.M.; Schram, A.W.; Sa Miranda, M.C.; Barranger, J.A.; Petersen, E.M.; Goldblatt, J.; Stotz, H.; Schwarzmann, G.; Sandhoff, K.; Svennerholm, L.; Erikson, A.; Tager, J.M.; et.al. Clinical phenotype of Gaucher disease in relation to properties of mutant glucocerebrosidase in cultured fibroblasts (1991), Biochim. Biophys. Acta, 1096, 301-311.
Organisms: Homo sapiens
Protein: normal and Gaucher disease enzyme
Natural substrates and products: glucocerebroside + H2O -> glucose + ceramide
Substrates and products: 4-methylumbelliferyl-beta-D-glucopyranoside + H2O -> methylumbelliferone + glucose; 6(N-methyl-N-(7-nitrobenz-2-oxa-1,3-diazol-4-yl))aminohexyl-2-N-sphingosyl 1-O-beta-D-glucoside + H2O -> D-glucose + 6(N-methyl-N-(7-nitrobenz-2-oxa-1,3-diazol-4-yl))aminohexyl-2-N-sphingosine (NBD-glucocerebroside); 6(N-methyl-N-(7-nitrobenz-2-oxa-1,3-diazol-4-yl))aminohexyl-2-N-sphingosyl 1-O-beta-D-glucoside + H2O -> D-glucose + 6(N-methyl-N-(7-nitrobenz-2-oxa-1,3-diazol-4-yl))aminohexyl-2-N-sphingosine (complexed with bovine serum albumin)
Activators (+): saposin-C (activation varies depending on mutation); sodium taurocholate
KM: 2.1-3.7 mM for 4-methylumbelliferyl-beta-D-glucopyranoside (different patients)
Source tissue: fibroblast (skin fibroblasts in culture)
Application: medicine (Gaucher disease, sphingolipoidose)

Atsumi, S.; Nosaka, C.; Iinuma, H.; Umezawa, K. Inhibition of glucocerebrosidase and induction of neural abnormality by cyclophellitol in mice (1992), Arch. Biochem. Biophys., 297, 362-367.
Organisms: Mus musculus
Natural substrates and products: glucocerebroside + H2O -> glucose + ceramide
Substrates and products: 4-methylumbelliferyl-beta-D-glucopyranoside + H2O -> methylumbelliferone + glucose; N-stearoylglucosyl ceramide + H2O -> D-glucose + stearoylceramide
Inhibitors (-): cyclophellitol (oral application induces Gaucher like disease)
Source tissue: brain; kidney; liver; muscle; spleen

Holleran, W.M.; Takagi, Y.; Imokawa, G.; Jackson, S.; Lee, J.M.; Elias, P.M. beta-Glucocerebrosidase activity in murine epidermis: characterization and localization in relation to differentiation (1992), J. Lipid Res., 33, 1201-1209.
Organisms: Mus musculus
Natural substrates and products: glucocerebroside + H2O -> glucose + ceramide
Substrates and products: 4-methylumbelliferyl-beta-D-glucopyranoside + H2O -> methylumbelliferone + glucose
Activators (+): sodium taurocholate (activation is pH-dependent)
Inhibitors (-): 6-bromo-6-deoxy-conduritol; 6-bromo-conduritol-beta-epoxide
KM: 0.93 mM for 4-methylumbelliferyl-beta-D-glucopyranoside
Source tissue: brain; epidermis (highest activity in stratum corneum); liver; spleen
pH optimum: 5.6
pH range: 4.8-5.8

Carstea, E.D.; Murray, G.J.; O'Neill, R.R. Molecular and functional characterization of the murine glucocerebrosidase gene (1992), Biochem. Biophys. Res. Commun., 184, 1477-1483.
Organisms: Mus musculus
Protein: Gba1 (P17439)
Cloning: expression in NIH 3T3 cells